SynGO synapse annotation of Cacna1a
GO-CAM causal activity model. Organism: Rattus norvegicus.
Rationale: Figure 1A: SDS-digested freeze-fracture replica labelling (SDS-FRL) with an antibody specific for the Cacna1a subunit of the Cav2.1 P/Q-type VGCCs shows immunogold particles (5 nm diameter) for Cav2.1 are predominantly found on the presynaptic P-face, with little labelling on the exoplasmic face or cross-fractured face. Figure S1A-B: Specificity of the antibody in replica labelling was confirmed using Cav2.1 knockout mice which showed little Cav2.1 labelling. Figure S2C-D: Cav2.1 labelling followed by RIM staining revealed that the majority of Cav2.1 clusters are closely associated with RIM particles supporting that Cav2.1 are localized in AZs. The term "integral component.." was chosen based on the transmembrane topology of the Cacna1a subunit (P54282_RAT) Note: Reference tracking shows that the antibody used in the study is specific against the Cacna1a subunit of the Cav2.1 channel (PMID: 22279216).. Experimental description: P7-P21 rats and mice were perfused with fixative, and brain slices were frozen, fractured, and replicated as described previously (Indriati et al., 2013). Replicas were incubated with an antibody against Cav2.1 subunit of Ca2+ channel (8.1 μg/ml; Miyazaki et al., 2012) overnight followed by incubation with 5 nm gold-conjugated secondary antibody at 15°C. Identification of 5 nm particles on the replicas was based on their size, round shape, and electron density.
Gene products: Cacna1a

Annotated activities:
1. activity of Cacna1a [electron microscopy, immunodetection assay: PMID 25533484]
   occurs in: presynaptic active zone membrane (part of calyx of Held) [PMID 25533484]